MNXR183028: reaction in the MetaNetX namespace

Reaction: D-galactose (MNXM1108176) + LacCer (MNXM732114) = Globotriaosylceramide (MNXM162259) + H2O (WATER)
Not balanced or not checked.
Compounds:
- D-galactose (MNXM1108176; chebi:4139), C6H12O6, charge 0, SMILES OC[C@H]1OC(O)[C@H](O)[C@@H](O)[C@H]1O
- LacCer (MNXM732114; seedM:cpd00947), C31H56NO13*, charge 0, SMILES [*]C(=O)N[C@@H](CO[C@@H]1O[C@H](CO)[C@@H](O[C@@H]2O[C@H](CO)[C@H](O)[C@H](O)[C@H]2O)[C@H](O)[C@H]1O)[C@H](O)/C=C/CCCCCCCCCCCCC
- Globotriaosylceramide (MNXM162259; seedM:cpd21577)
- H2O (WATER; mnx:WATER), H2O, charge 0, SMILES [H]O[H]

The same reaction in each source database:
- ModelSEED rxn39559: H2O + Globotriaosylceramide = Galactose + LacCer
